MNXR145365: L amino acid ligase Ala phe

Reaction: L-alanine (MNXM1105732) + ATP (MNXM3) + L-phenylalanine (MNXM741664) = ADP (MNXM40333) + Ala Phe (MNXM729880) + phosphate (MNXM9)
Not balanced or not checked.
Compounds:
- L-alanine (MNXM1105732; chebi:57972), C3H7NO2, charge 0, SMILES C[C@H]([NH3+])C(=O)[O-]
- ATP (MNXM3; chebi:30616), C10H12N5O13P3, charge -4, SMILES NC1=NC=NC2=C1N=CN2[C@@H]1O[C@H](COP(=O)([O-])OP(=O)([O-])OP(=O)([O-])[O-])[C@@H](O)[C@H]1O
- L-phenylalanine (MNXM741664; chebi:58095), C9H11NO2, charge 0, SMILES [NH3+][C@@H](CC1=CC=CC=C1)C(=O)[O-]
- ADP (MNXM40333; chebi:456216), C10H12N5O10P2, charge -3, SMILES NC1=NC=NC2=C1N=CN2[C@@H]1O[C@H](COP(=O)([O-])OP(=O)([O-])[O-])[C@@H](O)[C@H]1O
- Ala Phe (MNXM729880; biggM:ala_L_phe__L)
- phosphate (MNXM9; chebi:43474), HO4P, charge -2, SMILES [H]OP(=O)([O-])[O-]

The same reaction in each source database:
- BiGG LAAL25 (L amino acid ligase Ala phe): ADP C10H12N5O10P2 + H+ + Phosphate + Ala Phe C12H16N2O3 = L-Alanine + ATP C10H12N5O13P3 + L-Phenylalanine
